Proposed biosynthetic pathway of 8 and 9 from their parent precursors
Further New Diterpenoids as PTP1B Inhibitors from the Xisha Soft Coral Sinularia polydactyla. Fei Ye, et al. Mar Drugs. 2018 Apr;16(4):103. PMC5923390, S1

Text mining of the figure suggests these Homo sapiens genes: KLK15
